Enzyme: SYK
Species: Gallus gallus
Database: iPTMnet
Note: the organism is that of the substrates

Substrates (phosphorylation sites) (2):
- PIK3AP1 (phosphoinositide-3-kinase adaptor protein 1): Y423 (UniProt); Y448 (UniProt); Y463 (UniProt); PMID 11163197
- SH2D6 (SH2 domain containing 6): Y103 (UniProt); Y115 (UniProt); Y194 (UniProt); Y205 (UniProt); Y249 (UniProt); Y91 (UniProt); PMID 12456653
